Reduced levels of BDNF leads to Increase, Cell injury/death
Key event relationship 353, AOP-Wiki
Upstream event: Reduced levels of BDNF
Downstream event: Increase, Cell injury/death

Part of:
- Chronic binding of antagonist to N-methyl-D-aspartate receptors (NMDARs) during brain development leads to neurodegeneration with impairment in learning and memory in aging (AOP 12)
- Chronic binding of antagonist to N-methyl-D-aspartate receptors (NMDARs) during brain development induces impairment of learning and memory abilities (AOP 13)

Description:
BDNF influences the apoptosis occurring in developing neurons through two distinct mechanisms (Bernd, 2008). mBDNF can trigger prosurvival signaling after binding to TrkB receptor through inactivation of components of the cell death machinery and also through activation of the transcription factor cAMP-response element binding protein (CREB), which drives expression of the pro-survival gene Bcl-2 (West et al., 2001). On the other hand, proBDNF binds to the p75 neurotrophin receptor (p75NTR) and activates RhoA that regulates actin cytoskeleton polymerization resulting in apoptosis (Lee et al., 2001; Miller and Kaplan, 2001; Murray and Holmes, 2011). It is proved that reduced levels of BDNF can severely interfere with the survival of neurons in different brain regions, leading to cell death (Lee et al., 2001; Miller and Kaplan, 2001; Murray and Holmes, 2011).

Biological plausibility:
BDNF mRNA levels dramatically increase between embryonic days 11 to 13 during rat development, playing important role in neuronal differentiation and survival (reviewed in Murray and Holmes, 2011). The latter has been supported by transgenic experiments where BNDF−/− mice demonstrated a dramatic increase in cell death among developing granule cells leading to impaired development of the layers of the cerebellar cortex (Schwartz et al., 1997). BDNF has also been shown to provide neuroprotection after hypoxic-ischemic brain injury in neonates (P7) but not in older (P21) animals (Cheng et al., 1997; Han and Holtzman, 2000). The neuroprotective role of BDNF has been further supported by the observed correlation between elevated BDNF protein levels and resistance to ischemic damage in hippocampus in vivo (Kokaia et al., 1996) and K+ rich medium-induced apoptosis in vitro (Kubo et al., 1995).

Empirical evidence:
Include consideration of temporal concordance here
Several in vitro and in vivo studies on cortical neurons have demonstrated that the survival of developing neurons is closely related with the activation of the NMDA receptors and subsequent BDNF synthesis/release that fully support the BDNF neurotrophic theory (Ikonomidou et al., 1999; Yoon et al., 2003; Hansen et al., 2004).
Pb2+: Neonatal mice exposed to Pb2+ (350 mg/kg lead twice every 4 h) and sacrificed after 8-24 h show increased apoptotic neurodegeneration above that seen in normal controls. This effect has been recorded only in animals treated with Pb2+ at PND 7, but not at PND 14 (Dribben et al., 2011), confirming the importance of the time of exposure during development in order for Pb2+ to induce apoptosis. Two to four weeks old rats treated for 7 days with 15 mg/kg daily dose of lead acetate show increased apoptosis in hippocampus (Sharifi et al., 2002). In rats (30 PND), it has also been shown that Pb2+ (2, 20 and 200 mg/kg/d) can induce apoptosis (Liu et al., 2010). However, in contrast to the first two in vivo studies, the animals in this experimental approach were old enough to evaluate the most sensitive window of vulnerability of developing neurons to Pb2+ exposure (Liu et al., 2010), confirming that only Pb2+ treatment during synaptogenesis can lead to neuronal cell apoptosis. In vitro evidence of apoptosis induced by Pb2+ also derive from PC12 cells exposed to Pb2+ (0.1, 1, 10 µM) that have shown increased activation of caspase-3 (Xu et al., 2006). Besides PC12 cells (Xu et al., 2006; Sharifi and Mousavi, 2008), lead-induced apoptosis has also been studied in cultured rat cerebellar neurons (Oberto et al., 1996), hippocampal neurons (Niu et al., 2002) and retinal rod cells (He et al., 2000).
No significant increase in LDH release was found in neuro-spheres derived from neural stem cells (NSCs) originating from E15 rat cortex (CX), striatum (ST) or ventral mesencephalon (VM) after assessing at 24 h intervals from day 1 through day 7 after addition of lead acetate (0.1–10 μM) (Huang and Schneider, 2004). However, LDH release was increased 1 day after addition of 100 μM lead acetate (1.6-2.1 fold depending on the brain region) and 3 days after addition of 50 μM lead acetate to the culture medium (1.3-1.5 fold depending on the brain region). No significant cell loss was observed in cultures exposed to 0.1–10 μM lead acetate for 7 days after staining with Hoechst 33342. In contrast, significant cell loss was observed 7 days after exposure to 50 μM (35-50% depending on brain region) or 100 μM lead acetate (60-75% depending on brain region) (Huang and Schneider, 2004).
In primary rat hippocampal neurons exposed to 1 μM Pb2+ for 5 days during the period of synaptogenesis (DIV7–DIV12), decreased cellular proBDNF protein (40% compared to control) and extracellular levels of mBDNF (25% compared to control) have been recorded (Neal et al., 2010). Significant reductions specifically in dendritic proBDNF protein levels throughout the length of the dendrites have also been described by Stansfield et al. (2012) after exposure to the same concentration of Pb2+ using this in vitro model. In an in vivo study, mice at PND 7 with mean Pb2+ blood levels of 8.10 μg/mL have shown increased apoptosis in the cortex, hippocampus, caudate-putamen, and thalamus compared to controls with F (1,14) = 19.5, 8.40, 4.15, 4.53, respectively (Dribben et al., 2011). These Pb2+ levels in blood (Dribben et al., 2011) were a bit higher than the levels determined in Guilarte et al. 2003 (3.90 μg/dl) that served as the base to calculate in vitro doses in Neal et al. 2010 and Stansfield et al. 2012.

Uncertainties and inconsistencies:
Pb2+: A number of studies demonstrate that deletion of BDNF does not lead to significant apoptotic cell death of neurons in the developing CNS (reviewed in Dekkers et al., 2013). In an in vivo Pb2+ exposure study, where female rats received 1,500 ppm prior, during breeding and lactation shows no changes at mRNA levels of BDNF in different hippocampus section derived from their pups (Guilarte et al., 2003).
Regarding Pb2+, the pre- and neonatal exposure of rats to Pb2+ (Pb2+ blood levels below 10 μg/dL) show a decreased number of hippocampus neurons but no morphological or molecular features of severe apoptosis or necrosis have been detected in tested brains (Baranowska-Bosiacka et al., 2013). In contrast to the lack of apoptotic signs, reduced levels of BDNF concentration (pg/mg protein) of BDNF in brain homogenates has been recorded in forebrain cortex (39%) and hippocampus (29%) (Baranowska-Bosiacka et al., 2013).
Pregnant rats have been exposed to lead acetate (0.2% in the drinking water) after giving birth until PND 20. At PND 20, blood Pb2+ levels in pups reached at 80 μg/dl. In these animals, the gene expression in different brain regions has been assessed and demonstrated that hippocampus is most sensitive with alterations beginning at PND 12 when caspase 3 mRNA increases after Pb2+ exposure (Chao et al., 2007). However, bcl-x and BDNF mRNA in the hippocampus have been significantly increased after caspase 3 increase, suggesting that the apoptotic signal activates a compensatory response by increasing survival factors like BDNF and that the temporality suggested in this AOP may not be accurate (Chao et al., 2007).
Some of the reported “inconsistencies” may be due to the lack of sufficient details in the reporting since publications vary in what they measure. Some of the referenced studies look at BDNF transcripts, others look at BDNF protein. BDNF processing is highly complex and different mRNA transcripts are known to be implicated in different cellular function.
Several studies addressing apoptosis mainly in the developing cerebral cortex have shown that more mechanism besides neurotrophic factors may be involved. Cytokines, as well as neurotransmitters can potentially activate a number of intracellular proteins that execute cell death (Henderson, 1996; Kroemer et al., 2009), meaning that further branches to this AOP might be added in the future.

Quantitative understanding:
Is it known how much change in the first event is needed to impact the second?
Are there known modulators of the response-response relationships?
Are there models or extrapolation approaches that help describe those relationships?
No enough data is available to address the questions above.

Taxonomic applicability:
The survival and antiapoptotic role of BDNF has been investigated not only in rodents but also in developing chicken neurons (Hallbook et al., 1995; Frade et al., 1997; Reinprecht et al., 1998). In invertebrates, only recently a protein with possible neurotrophic role has been identified but its influence and function in neuronal cell death of developing neurons has not been investigated yet (Zhu et al., 2008).

References:
Baranowska-Bosiacka, Strużyńska L, Gutowska I, Machalińska A, Kolasa A, Kłos P, Czapski GA, Kurzawski M, Prokopowicz A, Marchlewicz M, Safranow K, Machaliński B, Wiszniewska B, Chlubek D. (2013) Perinatal exposure to lead induces morphological, ultrastructural and molecular alterations in the hippocampus. Toxicology. 303: 187-200.
Bernd P. (2008) The role of neurotrophins during early development. Gene Expr. 14: 241-250.
Chao SL, Moss JM, Harry GJ. (2007) Lead-induced Alterations of Apoptosis and Neurotrophic Factor mRNA in the Developing Rat Cortex, Hippocampus, and Cerebellum. J Biochem Mol Toxicol. 21: 265-272.
Cheng Y, Gidday JM, Yan Q et al (1997) Marked age-dependent neuroprotection by brain-derived neurotrophic factor against neonatal hypoxic-ischemic brain injury. Ann Neurol 41: 521-529.
Dekkers MP, Nikoletopoulou V, Barde YA. (2013) Cell biology in neuroscience: Death of developing neurons: new insights and implications for connectivity. J Cell Biol. 203: 385-393.
Dikranian K, Ishimaru MJ, Tenkova T, Labruyere J, Qin YQ, Ikonomidou C, Olney JW. (2001) Apoptosis in the in vivo mammalian forebrain. Neurobiol Dis. 8: 359-379.
Dribben WH, Creeley CE, Farber N. (2011) Low-level lead exposure triggers neuronal apoptosis in the developing mouse brain. Neurotoxicol Teratol. 33: 473-480.
Farber NB, Creeley CE, Olney JW. (2010) Alcohol-induced neuroapoptosis in the fetal macaque brain. Neurobiol Dis. 40:200-206.
Frade JM, Bovolenta P, Martínez-Morales JR, Arribas A, Barbas JA, Rodríguez-Tébar A. (1997) Control of early cell death by BDNF in the chick retina. Development. 124: 3313-3320.
Guilarte TR, Toscano CD, McGlothan JL, Weaver SA. (2003) Environmental enrichment reverses cognitive and molecular deficits induced by developmental lead exposure. Ann Neurol. 53: 50-56.
Hallbook F, Bäckström A, Kullander K, Kylberg A, Williams R, Ebendal T (1995). Neurotrophins and their receptors in chicken neuronal development. Int J Dev Biol. 39: 855-868.
Han BH, Holtzman DM (2000) BDNF protects the neonatal brain from hypoxic-ischemic injury in vivo via the ERK pathway. J Neurosci. 20: 5775-57811.
Hansen HH, Briem T, Dzietko M, Sifringer M, Voss A, Rzeski W, Zdzisinska B, Thor F, Heumann R, Stepulak A, Bittigau P, Ikonomidou C. (2004). Mechanisms leading to disseminated apoptosis following NMDA receptor blockade in the developing rat brain. Neurobiol Dis. 16: 440-453.
He L, Poblenz AT, Medrano CJ, Fox DA. Lead and calcium produce rod photoreceptor cell apoptosis by opening the mitochondrial permeability transition pore. J Biol Chem. 2000 Apr 21;275(16):12175-84.
Henderson CE. (1996). Programmed cell death in the developing nervous system. Neuron 17: 579-585.
Huang F, Schneider JS. (2004) Effects of lead exposure on proliferation and differentiation of neural stem cells derived from different regions of embryonic rat brain. Neurotoxicology 25: 1001–1012.
Ikonomidou C, Bosch F, Miksa M, Bittigau P, Vöckler J, Dikranian K, Tenkova TI, Stefovska V, Turski L, Olney JW. (1999) Blockade of NMDA receptors and apoptotic neurodegeneration in the developing brain. Science 283: 70-74.
Kokaia Z, Nawa H, Uchino H, Elmer E, Kokaia M, Carnahan J, Smith ML, Siesjo BK & Lindvall O. (1996) Regional brain-derived neurotrophic factor mRNA and protein levels following transient forebrain ischemia in the rat. Brain Res Mol Brain Res. 38: 139-144.
Kroemer G, Galluzzi L, Vandenabeele P, Abrams J, Alnemri ES, Baehrecke EH, Blagosklonny MV, El-Deiry WS., Golstein P, Green DR, Hengartner M, Knight RA, Kumar S, Lipton SA, Malorni W, Nuñez G, Peter ME, Tschopp J, Yuan J, Piacentini M, Zhivotovsky B, Melino G. Nomenclature Committee on Cell Death (2009). Classification of cell death: recommendations of the Nomenclature Committee on Cell Death 2009. Cell Death Differ. 16: 3-11.
Kubo T, Nonomura T, Enokido Y, Hatanaka H. (1995) Brain-derived neurotrophic factor (BDNF) can prevent apoptosis of rat cerebellar granule neurons in culture. Brain Res Dev Brain Res. 85: 249-258.
Lee R, Kermani P, Teng KK, Hempstead BL. (2001) Regulation of cell survival by secreted proneurotrophins. Science 294: 1945-1948.
Liu J, Han D, Li Y, Zheng L, Gu C, Piao Z, Au WW, Xu X, Huo X. (2010) Lead affects apoptosis and related gene XIAP and Smac expression in the hippocampus of developing rats. Neurochem Res. 35: 473-479.
Miller FD, Kaplan DR. (2001) Neurotrophin signalling pathways regulating neuronal apoptosis. Cell Mol Life Sci. 58: 1045-1053.
Murray PS, Holmes PV. (2011) An Overview of Brain-Derived Neurotrophic Factor and Implications for Excitotoxic Vulnerability in the Hippocampus nternational. J Pept. Volume 2011 (2011), Article ID 654085, 12 pages.
Neal AP, Stansfield KH, Worley PF, Thompson RE, Guilarte TR. (2010) Lead exposure during synaptogenesis alters vesicular proteins and impairs vesicular release: Potential role of NMDA receptor-dependent BDNF signaling. Toxicol Sci. 116: 249-263.
Niu Y, Zhang R, Cheng Y, Sun X, Tian J. (2002) Effect of lead acetate on the apoptosis and the expression of bcl-2 and bax genes in rat brain cells. Zhonghua Yu Fang Yi Xue Za Zhi. 36: 30-33.
Oberto A, Marks N, Evans HL, Guidotti A. (1996) Lead (Pb + 2) promotes apoptosis in newborn rat cerebellar neurons: pathological implications. J Pharmacol Exp Ther. 279: 435-442.
Reinprecht K, Hutter-Paier B, Crailsheim K, Windisch M. (1998) Influence of BDNF and FCS on viability and programmed cell death (PCD) of developing cortical chicken neurons in vitro. J Neural Transm Suppl. 53: 373-384.
Schwartz PM, Borghesani PR, Levy RL, Pomeroy SL, Segal RA. (1997) Abnormal cerebellar development and foliation in BDNF(-/-) mice reveals a role for neurotrophins in CNS patterning. Neuron 19: 269-281.
Sharifi AM, Baniasadi S, Jorjani M, Rahimi F, Bakhshayesh M. (2002) Investigation of acute lead poisoning on apoptosis in rat hippocampus in vivo. Neurosci Lett. 329: 45-48.
Sharifi AM, Mousavi SH. (2008) Studying the effects of lead on DNA fragmentation and proapoptotic bax and antiapoptotic bcl-2 protein expression in PC12 cells. Toxicol. Mech. Methods 18: 75-79.
Stansfield KH, Pilsner JR, Lu Q, Wright RO, Guilarte TR. (2012) Dysregulation of BDNF-TrkB signaling in developing hippocampal neurons by Pb(2+): implications for an environmental basis of neurodevelopmental disorders. Toxicol Sci. 127: 277-295.
West AE, Chen WG, Dalva MB, Dolmetsch RE, Kornhauser JM, Shaywitz AJ, Takasu MA, Tao X, Greenberg ME. (2001) Calcium regulation of neuronal gene expression. Proc Natl Acad Sci U S A. 98: 11024-11031.
Xu J, Ji LD, Xu LH. (2006) Lead-induced apoptosis in PC 12 cells: involvement of p53, Bcl-2 family and caspase-3. Toxicol Lett. 166: 160-167.
Yoon WJ, Won SJ, Ryu BR, Gwag BJ. (2003). Blockade of ionotropic glutamate receptors produces neuronal apoptosis through the Bax- cytochrome C-caspase pathway: the causative role of Ca2+deficiency. J Neurochem. 85: 525-533.
Zhu B, Pennack JA, McQuilton P, Forero MG, Mizuguchi K, Sutcliffe B, Gu CJ, Fenton JC, Hidalgo A. (2008) Drosophila neurotrophins reveal a common mechanism for nervous system formation. PLoS Biol. 18;6(11):e284.